Organism: Clostridium kluyveri (strain ATCC 8527 / DSM 555 / NBRC 12016 / NCIMB 10680 / K1)

Sub-pathway: O-acetyl-L-homoserine from L-homoserine
Step 1 of 1: Homoserine O-acetyltransferase, gene metAA (CKL_1609), UniProt A5N8M0, EC 2.3.1.31
  L-homoserine + acetyl-CoA = O-acetyl-L-homoserine + CoA [RHEA:13701] PMID:28581482
  Location: Cytoplasm
  Evidence for the pathway: by sequence model

Pathway: L-methionine biosynthesis via de novo pathway (amino-acid biosynthesis) in Clostridium kluyveri (strain ATCC 8527 / DSM 555 / NBRC 12016 / NCIMB 10680 / K1).
